EC 1.14.13.239: carnitine monooxygenase

Class: Oxidoreductases (EC 1.-.-.-) > Acting on paired donors, with incorporation or reduction of molecular oxygen. The oxygen incorporated need not be derived from O2 (EC 1.14.-.-) > With NADH or NADPH as one donor, and incorporation of one atom of oxygen (EC 1.14.13.-)
Reaction catalysed:
- (R)-carnitine + NADH + O2 + H(+) = (3R)-3-hydroxy-4-oxobutanoate + trimethylamine + NAD(+) + H2O
Rhea reactions: (R)-carnitine + NADPH + O2 + H(+) = (3R)-3-hydroxy-4-oxobutanoate + trimethylamine + NADP(+) + H2O (RHEA:55368); (R)-carnitine + NADH + O2 + H(+) = (3R)-3-hydroxy-4-oxobutanoate + trimethylamine + NAD(+) + H2O (RHEA:55396)
Comments:
- The bacterial enzyme is a complex consisting of a reductase and an oxygenase components.
- The reductase subunit contains a flavin and a plant-type ferredoxin [2Fe-2S] cluster, while the oxygenase subunit has two domains, a Rieske-type protein in which a [2Fe-2S] cluster is coordinated by two histidine and two cysteine residues, and a domain with a catalytic mononuclear iron center.
Cofactors recorded on its proteins: [2Fe-2S] cluster (7), Fe cation (4), FMN (3)
Pathways recorded on its proteins:
- Amine and polyamine metabolism; carnitine metabolism (7)

Swiss-Prot proteins (7 in 4 organisms):
- Acinetobacter baumannii (strain ATCC 19606 / DSM 30007 / JCM 6841 / CCUG 19606 / CIP 70.34 / NBRC 109757 / NCIMB 12457 / NCTC 12156 / 81): cntA (D0C9N6), cntB (D0C9N8)
- Acinetobacter pittii (strain PHEA-2): yeaW (F0KFI5), yeaX (F0KFI7)
- Escherichia coli (strain K12): yeaW (P0ABR7), yeaX (P76254)
- Escherichia coli O157:H7: yeaW (P0ABR8)
